Protein: PDHA2 (pyruvate dehydrogenase E1 subunit alpha 2)
Species: Homo sapiens
Database: PhosphoSitePlus regulatory sites
Protein type: Amino Acid Metabolism - valine, leucine and isoleucine biosynthesis; Carbohydrate Metabolism - butanoate; Carbohydrate Metabolism - citrate (TCA) cycle; Carbohydrate Metabolism - glycolysis and gluconeogenesis; Carbohydrate Metabolism - pyruvate; EC 1.2.4.1; Mitochondrial; Oxidoreductase
UniProt: P29803

Modified sites with a known effect (1):
- S291 phosphorylation: TYRYHGHsMSDPGVS | domain E1_dh | function: enzymatic activity, induced | PMID 16436377
